Pathway figure: Targeting of oncogenes and miRNAs by retroviruses
Paper: Genomic instability and mouse microRNAs. Konrad Huppi, et al. Toxicol Mech Methods. ;21(4):325-333. PMC3401939, Figure 1
Candidate Homo sapiens genes, from OCR of the figure and alias matching: SRC, MYB, MOS, FOS, MYC, PIM1, LCK

Caption: Targeting of oncogenes and miRNAs by retroviruses. Retroviral infection and subsequent integration into the cellular genome can lead to viral excision of a transcript through reverse transcriptase-mediated synthesis or overexpression of cellular gene critical to cellular tumorigenesis and malignancy. The viral excision pathway is responsible for the genesis of viral oncogenes such as v-Src, v-Myc, v-Myb, v-Fos, v-Mos, and others, but so far not the precursor to miRNA-encoding retroviruses. The tumor formation pathway is often found to target proto-oncogenes such as PIM1, LCK1, INT1, as well as the known viral oncogenes. In addition, miRNAs appear to be frequently targeted either directly or indirectly by close association with retroviral integration events. As the overexpression of miRNAs lead to down-regulated expression of presumed tumor suppressor gene targets, these miRNAs can be referred to as oncomiRs.
